MetaCyc pathway: geraniol and geranial biosynthesis

3 reactions in ModelSEED biochemistry, ordered through shared intermediates.

1. rxn07888 | R08099 | Neral <=> Geranial | dG'0 0.0 +/- 0.0 kcal/mol (eQuilibrator)
2. rxn02557 | geraniol:NADP+ oxidoreductase | NADP + Geraniol <=> NADPH + H+ + Geranial | EC 1.1.1.183; dG'0 6.9 +/- 0.3 kcal/mol (eQuilibrator)
3. rxn12058 | geranyl-diphosphate diphosphohydrolase | H2O + Geranyldiphosphate => PPi + Geraniol | EC 3.1.7.11, 3.1.7.3

Classes: Monoterpenoid Biosynthesis; Terpenoid Biosynthesis; Secondary Metabolite Biosynthesis